Fbxw8-Grasp65 complex
Organism: Rattus norvegicus
Source: CORUM 5.0

Subunits:
- Fbxw8
- Gorasp1